Biomarker-guided acute kidney injury (AKI) treatment using supramolecular ertiprotafib assemblies (SENs)
Repositioning of Ertiprotafib via supramolecular assembly enables biomarker-guided therapy for acute kidney injury. Hochung Jang, et al. J Nanobiotechnology. 2026;24(NA). PMC13200497, S1

Biomarker-guided acute kidney injury (AKI) treatment using supramolecular ertiprotafib assemblies (SENs). (A) Chemical structure of SENs. Conjugation of ertiprotafib with FRRG enables spontaneous self-assembly through intermolecular interactions, selectively releasing the active ingredient via cathepsin B–mediated enzymatic cleavage. (B) Mechanism of biomarker-guided AKI therapy. In an AKI mouse model, intravenously administered SENs accumulate in the inflamed kidney by penetrating the interstitium facilitated by tight junction disruption during disease onset followed by enzymatic activation by the AKI biomarker cathepsin B to precisely deliver ertiprotafib into injured tubular cells. Ultimately, ertiprotafib inhibits PTP1B-dependent Src/ERK signaling pathways, thereby significantly improving inflammatory responses, renal barrier integrity and histopathological outcomes
